TIGAR (Homo sapiens): relations recorded in HumanCyc
The pairs below are inferred automatically from reactions and complexes. Any citations are for those, not for the pair itself.

TIGAR catalyses a step that precedes the step catalysed by GFPT1 [PMID 1460020, 7574501, 8119488, 10198162, 10329961, 11029283 and 7 more]; GFPT2 [PMID 1460020, 7574501, 8119488, 10198162, 10329961, 11029283 and 6 more]; GNPDA1 [PMID 16839880]; GNPDA2 [PMID 16839880]; GPI [PMID 819039, 7574501, 7989588, 8119488, 10329961, 11029283 and 7 more]; MPI [PMID 3080572, 7574501, 8119488, 8307007, 9525984, 9585601 and 10 more]; PFKL [PMID 2960695, 6444721, 6451249, 7574501, 7825568, 8117307 and 9 more]; PFKM [PMID 2960695, 4241008, 6444721, 6451249, 7574501, 7825568 and 9 more]; PFKP [PMID 2960695, 4241008, 6444721, 6451249, 7574501, 7825568 and 9 more].